6-O-palmitoylascorbic acid
Homo sapiens, Comparative Toxicogenomics Database, MeSH C031226

6-O-palmitoylascorbic acid results in decreased activity of protein:
- DIO1, DIO2, DIO3 (PMID 30561685)

Interactions in context:
- 6-O-palmitoylascorbic acid inhibits the reaction [IYD protein results in increased metabolism of Monoiodotyrosine] (PMID 33352258)
